MNXR121479: reaction in the MetaNetX namespace

Reaction: 2-[(2'-methylsulfanyl)butyl]maleate (MNXM164090) + 2 H(+) (MNXM1) + H2O (WATER) = 3-(4'-Methylthio)butylmalic acid (MNXM5505)
Mass and charge balanced.
Compounds:
- 2-[(2'-methylsulfanyl)butyl]maleate (MNXM164090; metacycM:CPD-19478), C9H12O4S, charge -2, SMILES CSCCCC/C(=C/C(=O)[O-])C(=O)[O-]
- H(+) (MNXM1; mnx:PROTON), H, charge 1, SMILES [H+]
- H2O (WATER; mnx:WATER), H2O, charge 0, SMILES [H]O[H]
- 3-(4'-Methylthio)butylmalic acid (MNXM5505; chebi:80967), C9H16O5S, charge 0, SMILES CSCCCCC(C(=O)O)C(O)C(=O)O

The same reaction in each source database:
- MetaCyc RXN-18187: 2-[(2'-methylsulfanyl)butyl]maleate + H2O <=> 3-[(4'-methylsulfanyl)butyl]malate
- ModelSEED rxn40883: H2O + 2-[(2'-methylsulfanyl)butyl]maleate = 3-(4'-Methylthio)butylmalate
